NRXN3
Type: protein
Organism: Homo sapiens
Identifier: Q9Y4C0
Protein name: Neurexin-3

Curated causal relations that act on it:
- DGC (complex: DTNB, DMD, LAMA2, NOS1, CAV3, SGCG, SNTA1, SNTB2, SNTB1, DAG1, SGCB, SGCA, SGCD, SNTG1, SNTG2, DTNA) up-regulates the activity of NRXN3 by binding.
  Evidence (PMID 11470830; Homo sapiens, brain): In brain, dystroglycan and dystrophin are expressed on neurons and astrocytes, and some muscular dystrophies cause cognitive dysfunction. Our data indicate that dystroglycan is a physiological ligand for neurexins and that neurexins' tightly regulated interaction could mediate cell adhesion between brain cells. these results suggest that α- and β-neurexins represent ligands for dystroglycan via interactions of their LNS domains, analogous to interaction of the LNS-domain in laminin, agrin, and perlecan with dystroglycan.
- NLGN1 (Neuroligin-1) up-regulates the activity of NRXN3 by binding.
  Evidence (PMID 18923512; Homo sapiens, neuron; brain): Pre- and postsynaptic plasma membranes are always precisely aligned, and are separated by a synaptic cleft of ~20 nm. The cleft contains an undefined proteinaceous material in the middle, and is presumably bridged by synaptic cell-adhesion molecules such as Nrxns and Nlgns that align the pre- and postsynaptic elements and mediate trans-synaptic signaling. Nlgns bind to both alpha- and beta-Nrxns with nanomolar affinities; binding involves the sixth LNS-domain of alpha-Nrxns which corresponds to the only LNS-domain of beta-Nrxns52. The binding affinities differ characteristically between various pairs of Nlgns and Nrxns, and are controlled by alternative splicing of both Nrxns and Nlgns (Figure 1c)
- NLGN2 (Neuroligin-2) up-regulates the activity of NRXN3 by binding.
  Evidence (PMID 18923512; Homo sapiens, neuron; brain): Pre- and postsynaptic plasma membranes are always precisely aligned, and are separated by a synaptic cleft of ~20 nm. The cleft contains an undefined proteinaceous material in the middle, and is presumably bridged by synaptic cell-adhesion molecules such as Nrxns and Nlgns that align the pre- and postsynaptic elements and mediate trans-synaptic signaling. Nlgns bind to both alpha- and beta-Nrxns with nanomolar affinities; binding involves the sixth LNS-domain of alpha-Nrxns which corresponds to the only LNS-domain of beta-Nrxns52. The binding affinities differ characteristically between various pairs of Nlgns and Nrxns, and are controlled by alternative splicing of both Nrxns and Nlgns (Figure 1c)
- NLGN3 (Neuroligin-3) up-regulates the activity of NRXN3 by binding.
  Evidence (PMID 18923512; Homo sapiens, neuron; brain): Pre- and postsynaptic plasma membranes are always precisely aligned, and are separated by a synaptic cleft of ~20 nm. The cleft contains an undefined proteinaceous material in the middle, and is presumably bridged by synaptic cell-adhesion molecules such as Nrxns and Nlgns that align the pre- and postsynaptic elements and mediate trans-synaptic signaling. Nlgns bind to both alpha- and beta-Nrxns with nanomolar affinities; binding involves the sixth LNS-domain of alpha-Nrxns which corresponds to the only LNS-domain of beta-Nrxns52. The binding affinities differ characteristically between various pairs of Nlgns and Nrxns, and are controlled by alternative splicing of both Nrxns and Nlgns (Figure 1c)
- NLGN4X (Neuroligin-4, X-linked) up-regulates the activity of NRXN3 by binding.
  Evidence (PMID 18923512; Homo sapiens, neuron; brain): Pre- and postsynaptic plasma membranes are always precisely aligned, and are separated by a synaptic cleft of ~20 nm. The cleft contains an undefined proteinaceous material in the middle, and is presumably bridged by synaptic cell-adhesion molecules such as Nrxns and Nlgns that align the pre- and postsynaptic elements and mediate trans-synaptic signaling. Nlgns bind to both alpha- and beta-Nrxns with nanomolar affinities; binding involves the sixth LNS-domain of alpha-Nrxns which corresponds to the only LNS-domain of beta-Nrxns52. The binding affinities differ characteristically between various pairs of Nlgns and Nrxns, and are controlled by alternative splicing of both Nrxns and Nlgns (Figure 1c)
- NLGN4Y (Neuroligin-4, Y-linked) up-regulates the activity of NRXN3 by binding.
  Evidence (PMID 18923512; Homo sapiens, neuron; brain): Pre- and postsynaptic plasma membranes are always precisely aligned, and are separated by a synaptic cleft of ~20 nm. The cleft contains an undefined proteinaceous material in the middle, and is presumably bridged by synaptic cell-adhesion molecules such as Nrxns and Nlgns that align the pre- and postsynaptic elements and mediate trans-synaptic signaling. Nlgns bind to both alpha- and beta-Nrxns with nanomolar affinities; binding involves the sixth LNS-domain of alpha-Nrxns which corresponds to the only LNS-domain of beta-Nrxns52. The binding affinities differ characteristically between various pairs of Nlgns and Nrxns, and are controlled by alternative splicing of both Nrxns and Nlgns (Figure 1c)
- NXPH1 (Neurexophilin-1) up-regulates NRXN3 by binding.
  Evidence (PMID 9856994; Homo sapiens, neuron): We show that neurexophilins 1 and 3 but not 4 (neurexophilin 2 is not expressed in rodents) bind to a single individual lns domain, the second overall lns domain in all three alpha-neurexins.